Mrps22 (MGI:MGI:1928137)
GO-CAM causal activity model. Organism: Mus musculus.

Annotated activities:
- Mrps22 has structural constituent of ribosome [sequence orthology: PMID 10938081]
Other statements:
- Mrps22 (located in mitochondrion (part of brain)) [high throughput direct assay: PMID 14651853]
- Mrps22 (located in mitochondrion (part of liver)) [high throughput direct assay: PMID 14651853]
- Mrps22 (located in mitochondrion (part of metanephros)) [high throughput direct assay: PMID 14651853]
- Mrps22 (located in mitochondrion) [high throughput direct assay: PMID 18614015]
- Mrps22 (part of mitochondrial small ribosomal subunit) [sequence orthology: PMID 10938081]